Hypoxia as a Modulator of Inflammation and Immune Response in Cancer
Hypoxia as a Modulator of Inflammation and Immune Response in Cancer. Rosa A. Castillo-Rodríguez, et al. Cancers (Basel). 2022 May;14(9):2291. PMC9099524, F1

HIF-1α pathway. In normoxia (left), HIF-1α is hydroxylated by PHDs to be recognized by VHL, which adds ubiquitin units to send HIF-1α to the proteosome to be degraded. In hypoxia (right), PHDs are inactivated and HIF-1α is translocated to the nucleus, forming a dimmer with HIF-1β to induce the transcription of several target genes. VEGF, Vascular Endothelial Growth Factor; EPO, erythropoietin; LDH, Lactate Dehydrogenase; TGF-β, Transforming Growth Factor β; CAIX, Carbonic Anhydrase 9; MMP2, Matrix Metallopeptidase 2; GLUT1, Glucose transporter 1.

Candidate Homo sapiens genes, from OCR of the figure and alias matching: VHL, EPO, MMP2
Candidate Mus musculus genes, from OCR of the figure and alias matching: Vhl, Hif1a, oh, Epo, Mmp2
